A KEGG ortholog group

Functional classification:
KEGG Orthology (KO) > Brite Hierarchies > Protein families: signaling and cellular processes > Transporters
Transporters > Solute carrier family (SLC) > SLC10: Sodium bile salt cotransporter

The ortholog described above: solute carrier family 10 (sodium/bile acid cotransporter), member 3/5
KEGG ortholog K14343
Symbol: SLC10A3_5

Genes in model organisms:
Homo sapiens (human): SLC10A5, SLC10A3
Mus musculus (house mouse): Slc10a3, Slc10a5
Drosophila melanogaster (fruit fly): CG11655
Caenorhabditis elegans (nematode): Y71G10AR.4
Rattus norvegicus (rat): Slc10a5, Slc10a3
Danio rerio (zebrafish): slc10a3

Cross-references:
GO: 0008508
TC: 2.A.28.1

References:
Geyer J et al. The solute carrier family SLC10: more than a family of bile acid transporters regarding function and phylogenetic relationships. Naunyn Schmiedebergs Arch Pharmacol 372:413-31 (2006) doi:10.1007/s00210-006-0043-8
